Orfao2008_ThrombinGeneration_AmidolyticActivity (BioModels BIOMD0000000366)

Organism: Eukaryota
Publication: doi:10.1016/j.jmaa.2008.05.060
Annotated as: GO:0007596

Compartments: compartment_1 (size 1)

Species
- X: initial 0.2; UniProt P00742 F10
- Xa: initial 0; UniProt P00742 F10
- Xa_ATIII: initial 0; UniProt P00742 F10; UniProt P01008 SERPINC1
- PL: initial 0.05
- PT: initial 0
- Va: initial 0; UniProt P12259 F5
- IIa: initial 0; UniProt P00734 F2
- V: initial 0.03; UniProt P12259 F5
- II: initial 1.4; UniProt P00734 F2
- IIa_alpha2M: initial 0; UniProt P00734 F2; UniProt P01023 A2M
- IIa_ATIII: initial 0; UniProt P00734 F2; UniProt P01008 SERPINC1
- RVV: initial 0.03

Reactions
1. R1: X => Xa
   essential activator: RVV
   rate = compartment_1 * HenriMichaelisMenten_irreversible_kcat(kcat_X, RVV, X, km_X)
2. R2: Xa => Xa_ATIII
   rate = compartment_1 * ki_Xa * Xa
3. R3: Va + Xa + PL <=> PT
   rate = compartment_1 * (k_PT * Va * Xa * PL - k_PL * PT)
4. R4: V => Va
   essential activator: IIa
   rate = compartment_1 * HenriMichaelisMenten_irreversible_kcat(kcat_V, IIa, V, km_V)
5. R5: II => IIa
   essential activator: PT
   rate = compartment_1 * HenriMichaelisMenten_irreversible_kcat(kcat_II, PT, II, km_II)
6. R6: II => IIa
   essential activator: Xa
   rate = compartment_1 * HenriMichaelisMenten_irreversible_kcat(kcat_2, Xa, II, km_2)
7. R7: IIa => IIa_alpha2M
   rate = compartment_1 * ki_IIaAlpha2M * IIa
8. R8: IIa => IIa_ATIII
   rate = compartment_1 * ki_IIaATIII * IIa

Rules and equations
- AmAct = IIa + 0.556 * IIa_alpha2M

Functions
- HenriMichaelisMenten_irreversible_kcat(kcat, enzyme, substrate, Km) = kcat * enzyme * substrate / (Km + substrate)

Parameters
kcat_X = 239.1; km_X = 23.65; ki_Xa = 4.531; k_PT = 122.9; k_PL = 801.4; kcat_V = 7.844; km_V = 149.7; kcat_II = 43.87; km_II = 62.25; kcat_2 = 12.4; km_2 = 0.06148; ki_IIaAlpha2M = 0.1762
ki_IIaATIII = 0.7859